Pathway figure: Identification of a plastidial phenylalanine exporter that influences flux distribution through the phenylalanine biosynthetic network
Paper: Identification of a plastidial phenylalanine exporter that influences flux distribution through the phenylalanine biosynthetic network. Joshua R. Widhalm, et al. Nat Commun. 2015;6:8142. PMC4647861, F6

Caption: (a) Scheme depicting cytosolic formation of phenylalanine and potential feedback inhibition mechanisms involved in plastidial phenylalanine biosynthesis. In PhpCAT-RNAi lines, phenylalanine and tyrosine may accumulate in plastids and feedback inhibit arogenate dehydratase (ADT) and arogenate dehydrogenase (ADH), respectively, as well as chorismate mutase 1 (CM1). If plastidial ADTs also function as prephenate dehydratases (PDTs), then the enzymatic conversion of prephenate to phenylpyruvate may also be subject to feedback inhibition by phenylalanine. It is unclear if phenylpyruvate utilized in the alternative phenylalanine biosynthetic pathway originates from the plastid, or from cytosolic conversion of chorismate exported from the plastid. White boxes with question marks indicate unknown transporters/transport steps. AS, anthranilate synthase. For remaining abbreviations, see . (b) Flux models representing the phenylalanine biosynthetic network in 2-day-old petunia flowers from control and PhpCAT-RNAi lines. Computer-assisted metabolic modelling was performed using pool sizes and isotopic abundances of phenylalanine and tyrosine, and measurements of phenylalanine-derived volatile emission from petunia petal tissue supplied with 10 mM 15N-tyrosine for up to 6 h. The rate of plastidial flux (v1) in PhpCAT-RNAi lines was found to be significantly lower than control based on comparisons of absolute fluxes and two-tailed Student's t-tests corrected by Bonferroni method (P<0.05). The rate of change in cytosolic flux (v2) in PhpCAT-RNAi lines was found to be significantly higher than control (P<0.01) based on paired-sample two-tailed Student's t-tests of slopes (see Methods for additional details). n=3 for control and n=6 for PhpCAT-RNAi lines.
